EC 1.14.12.12: naphthalene 1,2-dioxygenase (BRENDA) (part 3 of 3)
Reaction: Naphthalene + NADH + H+ + O2 = (1R,2S)-1,2-dihydronaphthalene-1,2-diol + NAD+

Protein in Comamonas sp. JB: studied in [Ji 2017]
Natural substrates and products in Comamonas sp. JB: naphthalene + NADH + H+ + O2 -> (1R,2S)-1,2-dihydronaphthalene-1,2-diol + NAD+ [Ji 2017]
Substrates and products in Comamonas sp. JB: dibenzofuran + NADH + H+ + O2 -> 1,2-dihydroxydibenzofuran + NAD+ [Ji 2017]; dibenzothiophene + NADH + H+ + O2 -> 1,2-dihydroxydibenzothiophene + NAD+ [Ji 2017]
Cofactors in Comamonas sp. JB: NADH [Ji 2017]

Protein in Rhodococcus sp. NCIMB12038: studied in [Larkin 1999, Malik 2002, Gakhar 2005]
Substrates and products in Rhodococcus sp. NCIMB12038: naphthalene + NAD(P)H + O2 -> cis-(1R,2S)-1,2-dihydronaphthalene-1,2-diol + NAD(P)+ [Larkin 1999]; indole + NADH + O2 -> (2S,3S)-2,3-dihydro-1H-indole-2,3-diol + NAD+ [Gakhar 2005]; naphthalene + NADH + O2 -> (1R,2S)-1,2-dihydronaphthalene-1,2-diol + NAD+ [Gakhar 2005]

Protein in Pseudomonas putida 119: unable to grow on naphthalene [Jeffrey 1975]
Natural substrates and products in Pseudomonas putida 119: naphthalene + NADH + O2 -> (1R,2S)-1,2-dihydronaphthalene-1,2-diol + NAD+ (initial oxidative reaction in bacterial naphthalene catabolism) [Jeffrey 1975]
Substrates and products in Pseudomonas putida 119: naphthalene + NAD(P)H + O2 -> cis-(1R,2S)-1,2-dihydronaphthalene-1,2-diol + NAD(P)+ (product: only cis-isomer by bacteria, product rapidly autooxidizes to 1,2-naphthoquinone) [Jeffrey 1975]

Protein in Pseudomonas sp. NCIB 9816: studied in [Ensley 1983a]
Natural substrates and products in Pseudomonas sp. NCIB 9816: naphthalene + NADH + O2 -> (1R,2S)-1,2-dihydronaphthalene-1,2-diol + NAD+ [Ensley 1983a]
Substrates and products in Pseudomonas sp. NCIB 9816: naphthalene + NADH + O2 -> cis-(1R,2S)-1,2-dihydronaphthalene-1,2-diol + NAD+ [Ensley 1983a]

Protein in Pseudomonas fluorescens: studied in [Swanson 1992, Cidaria 1994]
Substrates and products in Pseudomonas fluorescens: benzocyclobutene + NADH + O2 -> benzocyclobutene-1-ol + benzocyclobutene-1-one (naphtalene dioxygenase activity in intact cells) [Swanson 1992]
Specific activity in Pseudomonas fluorescens: 0.000125 mM/min/mg dry cell weight, naphthalene dioxygenase activity in cells grown on succinate in the presence of naphthalene as inducer [Cidaria 1994]

Protein in Pseudomonas putida KD6: studied in [Dutta 2017]
Natural substrates and products in Pseudomonas putida KD6: naphthalene + NADH + H+ + O2 -> (1R,2S)-1,2-dihydronaphthalene-1,2-diol + NAD+ [Dutta 2017]
Substrates and products in Pseudomonas putida KD6: benzpyrene + NADH + H+ + O2 -> ? [Dutta 2017]

Protein in Pseudomonas sp. HKT554: studied in [Matsui 2003]
Natural substrates and products in Pseudomonas sp. HKT554: the enzyme is responsible for the initial catabolic reactions onto naphthothiophenes and dibenzothiophene [Matsui 2003]

Protein in Escherichia coli JM109(DE3): studied in [Karlsson 2005]
Substrates and products in Escherichia coli JM109(DE3): indole + NADH + O2 -> (2S,3S)-2,3-dihydro-1H-indole-2,3-diol + NAD+ [Karlsson 2005]

Protein in Pseudomonas sp. HOB1: studied in [Pathak 2009]
Substrates and products in Pseudomonas sp. HOB1: indole + ? -> 2,3-dihydroxy-2,3-dihydroindole + ? [Pathak 2009]

Protein in Pseudomonas fluorescens NCIMB 40531: studied in [Cidaria 1994]

References:
[Jeffrey 1975] Jeffrey, A.M.; Yeh, H.J.C.; Jerina, D.M.; Patel, T.R.; Davey, J.F.; Gibson, D.T. Initial reactions in the oxidation of naphthalene by Pseudomonas putida (1975), Biochemistry, 14, 575-584.
[Ensley 1983a] Ensley, B.D.; Gibson, D.T. Naphthalene dioxygenase: purification and properties of a terminal oxygenase component (1983), J. Bacteriol., 155, 505-511.
[Swanson 1992] Swanson, E.P Microbial transformation of benzocyclubutene to benzocyclobutene-1-ol and benzocyclobutene-1-one (1992), Appl. Environ. Microbiol., 58, 3404-3406.
[Cidaria 1994] Cidaria, D.; Deidda, F.; Bosetti, A. A rapid method for naphthalene dioxygenase assay in whole cells of naphthalene cis-dihydrodiol dehydrogenase blocked Pseudomonas fluorescens: screening of potential inducrs of dioxyenase activity (1994), Appl. Microbiol. Biotechnol., 41, 689-693.
[Larkin 1999] Larkin, M.J.; Allen, C.C.R.; Kulakov, L.A.; Lipscomb, D.A. Purification and characterization of a novel naphthalene dioxygenase from Rhodococcus sp. strain NCIMB12038 (1999), J. Bacteriol., 181, 6200-6204.
[Malik 2002] Malik, Z.A.; Allen, C.C.; Gakhar, L.; Lipscomb, D.A.; Larkin, M.J.; Ramaswamy, S. Crystallization and preliminary X-ray diffraction analysis of naphthalene dioxygenase from Rhodococcus sp. strain NCIMB 12038 (2002), Acta Crystallogr. Sect. D, 58, 2173-2174.
[Matsui 2003] Matsui, T.; Tanaka, Y.; Maruhashi, K.; Kurane, R. Naphtho[1,2-b]thiophene degradation by Pseudomonas sp. HKT554: involvement of naphthalene dioxygenase (2003), Curr. Microbiol., 46, 39-42.
[Gakhar 2005] Gakhar, L.; Malik, Z.A.; Allen, C.C.; Lipscomb, D.A.; Larkin, M.J.; Ramaswamy, S. Structure and increased thermostability of Rhodococcus sp. naphthalene 1,2-dioxygenase (2005), J. Bacteriol., 187, 7222-7231.
[Karlsson 2005] Karlsson, A.; Parales, J.V.; Parales, R.E.; Gibson, D.T.; Eklund, H.; Ramaswamy, S. NO binding to naphthalene dioxygenase (2005), J. Biol. Inorg. Chem., 10, 483-489.
[Pathak 2009] Pathak, H.; Madamwar, D. Biosynthesis of indigo dye by newly isolated naphthalene-degrading strain Pseudomonas sp. HOB1 and its application in dyeing cotton fabric (2009), Appl. Biochem. Biotechnol., 160, 1616-1626.
[Dutta 2017] Dutta, K.; Shityakov, S.; Das, P.P.; Ghosh, C. Enhanced biodegradation of mixed PAHs by mutated naphthalene 1,2-dioxygenase encoded by Pseudomonas putida strain KD6 isolated from petroleum refinery waste (2017), 3 Biotech, 7, 365 .
[Ji 2017] Ji, X.; Xu, J.; Ning, S.; Li, N.; Tan, L.; Shi, S. Cometabolic degradation of dibenzofuran and dibenzothiophene by a naphthalene-degrading Comamonas sp. JB (2017), Curr. Microbiol., 74, 1411-1416 .